Reaction: reduced 2[4Fe-4S]-[ferredoxin] (MNXM1089883) + biliverdin IXalpha (MNXM416) = oxidized 2[4Fe-4S]-[ferredoxin] (MNXM1089884) + 15,16-dihydrobiliverdin (MNXM3138)
Not balanced or not checked.

The same reaction in each source database:
- Rhea: 15,16-dihydrobiliverdin + oxidized 2[4Fe-4S]-[ferredoxin] = biliverdin IXalpha + reduced 2[4Fe-4S]-[ferredoxin] + 2 H(+)

Names: 15,16-dihydrobiliverdin:ferredoxin oxidoreductase
EC numbers: 1.3.7.2 (15,16-dihydrobiliverdin:ferredoxin oxidoreductase)
Source identifiers: Rhea 10168
MetaNetX MNXR165392
